NQO2: innate immunity interactions
Curated in InnateDB. Organism: Homo sapiens.

NQO2 interacts with CEBPA (physical association). anti bait coimmunoprecipitation, myeloblast, promyelocytic leukemia cell line, PMID 24142791
NQO2 interacts with JUN (physical association; NQO2 dna). chromatin immunoprecipitation assays, hepatocyte, hepatoma cell line, PMID 19666106
RHOB interacts with NQO2 (physical association). two hybrid, PMID 19637314
Ubiquitination reaction involving NQO2 and UBB (ubiquitination reaction). deubiquitinase assay, T cell, T-lymphocyte cell line, PMID 24816145
YWHAZ interacts with NQO2 (physical association). two hybrid, PMID 23840115